Phospholipid metabolism in Pseudomonas putida (strain ATCC 700007 / DSM 6899 / JCM 31910 / BCRC 17059 / LMG 24140 / F1)

Class: Lipid metabolism

Member: Phosphate acyltransferase, gene plsX (Pput_3802), UniProt A5W716, EC 2.3.1.274
  a fatty acyl-[ACP] + phosphate = an acyl phosphate + holo-[ACP] [RHEA:42292]
  Location: Cytoplasm
  Evidence for the pathway: by sequence model
Member: Glycerol-3-phosphate acyltransferase, gene plsY (Pput_0425), UniProt A5VXI5, EC 2.3.1.275
  an acyl phosphate + sn-glycerol 3-phosphate = a 1-acyl-sn-glycero-3-phosphate + phosphate [RHEA:34075]
  Location: Cell inner membrane; Multi-pass membrane protein
  Evidence for the pathway: by sequence model
